# TreR regulon

Organism: Leuconostoc mesenteroides subsp. mesenteroides ATCC 8293
Source: RegPrecise 3
Regulator type: Transcription factor
Regulation mode: repressor
Size: 3 genes in 1 operons
Method: comparative genomics reconstruction; positions are relative to the first gene's start codon

Regulated operons:
- treP-treP-treA. Site: TAACTAGTACGTACAAGTTG at -40 (score 5.8). Genes: treP (LEUM_0507): Trehalose-specific PTS system, EIIABC component (EC 2.7.1.69); treP (LEUM_0508): Trehalose-specific PTS system, EIIABC component (EC 2.7.1.69); treA (LEUM_0509): Trehalose-6-phosphate hydrolase (EC 3.2.1.93).

Biological process: Trehalose utilization
Effector: Trehalose-6-phosphate
Regulator family: GntR/Others
Regulator locus tag: LEUM_0510
Regulog: TreR - Lactobacillaceae
